Phosphomannomutase 1 (PMM1, UniProt Q92871)

Organism: Homo sapiens
Cofactors: Magnesium
EC: 5.4.2.8
Copies in the complex: 2

Reactions catalysed
D-Mannose 1-phosphate <=> Mannose 6-phosphate

Function
Involved in the synthesis of the GDP-mannose and dolichol-phosphate-mannose required for a number of critical mannosyl transfer reactions. In addition, may be responsible for the degradation of glucose-1,6-bisphosphate in ischemic brain.